MIR302A (Homo sapiens): relations recorded in Comparative Toxicogenomics Database

MIR302A is affected by 17beta-estradiol [PMID 22950660]; Silver [PMID 24974767]; all-trans-retinoic acid [PMID 23903816]; ethanol [PMID 23378141]; paraquat [PMID 28619522]; progesterone [PMID 22950660]; sodium arsenite [PMID 28972549].